EC 3.4.21.103: physarolisin

Reaction catalysed:
- Milk clotting activity. Preferential cleavage of 8-Gly-|-Ser-9 in B chain of insulin most rapidly, followed by 11-Leu-|-Val-12, 19-Cys(SO(3)H)-|-Gly and 24-Phe-|-Phe-25. No action on Ac-Phe-Tyr(I)2
Other names: Dictyostelium discoideum aspartic proteinase; Dictyostelium discoideum aspartic proteinase E; physaropepsin; Physarum aspartic proteinase; Physarum flavicomum aspartic proteinase; Physarum polycephalum acid proteinase
Comments:
- From the slime mold Physarum polycephalum.
- Is not inhibited by pepstatin, but is blocked by methyl 2-diazoacetamidohexanoate.
- Closely similar enzymes are found in Dictyostelium discoideum and P.flavicomum.
- Belongs to peptidase family S53.
- Formerly EC 3.4.4.17, EC 3.4.23.6 and EC 3.4.23.27.
Class: Hydrolases (EC 3.-.-.-) > Acting on peptide bonds (peptidases) (EC 3.4.-.-) > Serine endopeptidases (EC 3.4.21.-)
Cofactors recorded on its proteins: Ca(2+) (1)

Swiss-Prot proteins (1 in 1 organisms):
- Badhamia polycephala (Many-headed slime mold) (Physarum polycephalum): Q8MZS4
